IL27RA (interleukin 27 receptor, alpha)
Signalling relations curated in SPIKE. Organism: Homo sapiens.

Interacts with: STAT1 (IP) [PMID 16189514]